Ligand: BAFF
Type: peptide

Targets:
1. BAFF receptor [TNFRSF13C] (non-selective; human)
2. B cell maturation antigen [TNFRSF17] (non-selective; human)
3. TACI [TNFRSF13B] (non-selective; human)
4. atacicept (binding, selective; pKd 9.9-10.1; human)
5. blisibimod (binding, selective; pKd 11.4; human)